TONSL (tonsoku like, DNA repair protein)
Homo sapiens, CollecTRI2

Regulator class: candidate transcription cofactor
Content: signed links from curated resources and from text mining of abstracts (ExTRI2); counts in brackets are statements of an increase or a decrease

Activated targets (4):
- CCL3 (C-C motif chemokine ligand 3): ExTRI2; PMID 9242696
- CCL5 (C-C motif chemokine ligand 5): ExTRI2 (3 up, 0 down); PMID 9242696
- CXCL8 (C-X-C motif chemokine ligand 8): ExTRI2; PMID 9242696
- TONSL-AS1 (TONSL antisense RNA 1): ExTRI2; PMID 31158361
